Gene expression within cluster MCL2 is enriched in genes affecting NK cell-mediated cytotoxicity
Human Conjunctival Transcriptome Analysis Reveals the Prominence of Innate Defense in Chlamydia trachomatis Infection   . Angels Natividad, et al. Infect Immun. 2010 Nov;78(11):4895-4911. PMC2976339, F5

Gene expression within cluster MCL2 is enriched in genes affecting NK cell-mediated cytotoxicity. Fold change in gene expression from MCL2 is shown on the KEGG pathway map (modified from map04650, natural killer cell-mediated cytotoxicity, at the Kyoto Encyclopedia of Genes and Genomes [KEGG] website http://www.genome.jp/kegg/kegg1.html, with permission). KIR2DL, phosphatidylinositol 3-kinase (PI3K), and phospholipase Cγ (PLCγ) depicted in this pathway are represented by multiple gene transcripts in MCL2; in these cases genes are colored according to the transcript with the largest fold change in expression within a multigene or transcript family (KIR2DL4, PI3KCD, and PLCG2). Participants with disease and infection had the greatest changes in gene expression (shown on the map by increasing intensities of red). Onto-tools Pathway Express expression perturbation analysis based only on differentially regulated genes (<0.5 and >2.0 at an adjusted P value of <0.01) comparing healthy subjects with diseased and infected subjects also identifies NK cell-mediated cytotoxicity as substantially affected. An overlapping effect on antigen processing and presentation related primarily to NK cell activity was also observed. The impact factor is the estimated effect on each pathway as a result of changes in transcript expression in addition to enrichment.

Automatic matches of the figure's words to Homo sapiens gene names (unchecked): HLA-B, HLA-C, HLA-E, LAT, ZAP70, SYK, SHE, IFNR, FAS, CASP3, BID, IMPACT
